Enzyme: mitochondrial processing peptidase
EC 3.4.24.64
Class: Hydrolases > Acting on peptide bonds (peptidases) > Metalloendopeptidases
Also called: processing enhancing peptidase (for one of two subunits); mitochondrial protein precursor-processing proteinase; matrix peptidase; matrix processing peptidase; matrix processing proteinase; MPP

Reaction:
- Release of N-terminal targetting peptides from precursor proteins imported into the mitochondrion, typically with Arg in position P2

Comment:
- Known from the mitochondrial matrix of fungi and mammals. Formed from two subunits, both homologous with pitrilysin [3], and the products of the MAS1 and MAS2 genes in yeast. In peptidase family M16 (pitrilysin family).

Orthologs:
- mitochondrial-processing peptidase subunit alpha (PMPCA, MAS2, K01412): human PMPCA; budding yeast MAS2; Arabidopsis AT1G51980, MPPalpha
- mitochondrial-processing peptidase subunit beta (PMPCB, MAS1, K17732): human PMPCB; budding yeast MAS1; Arabidopsis MPPBETA

History:
- EC 3.4.24.64 created 1989/90 as EC 3.4.99.41, transferred 1995 to EC 3.4.24.64

References:
- Jensen RE and Yaffe MP. Import of proteins into yeast mitochondria: the nuclear MAS2 gene encodes a component of the processing protease that is homologous to the MAS1-encoded subunit. EMBO J 7:3863-71 (1988) PMID:3061808
- Witte C et al. MAS1, a gene essential for yeast mitochondrial assembly, encodes a subunit of the mitochondrial processing protease. EMBO J 7:1439-47 (1988) PMID:3044780
- Rawlings ND and Barrett AJ. Homologues of insulinase, a new superfamily of metalloendopeptidases. Biochem J 275 ( Pt 2):389-91 (1991) PMID:2025223
- Kalousek F et al. Uniform nomenclature for the mitochondrial peptidases cleaving precursors of mitochondrial proteins. Trends Biochem Sci 18:249 (1993) PMID:8212133
- Brunner M and Neupert W. Purification and characterization of the mitochondrial processing peptidase of Neurospora crassa. Methods Enzymol 248:717-728 (1994)
